Reactions of EC class 2.3.1 outside named pathways (BKMS-react) (part 1 of 6)

- glycerophospholipid acyltransferase (CoA-dependent) (EC 2.3.1.148): 1-organyl-2-acyl-sn-glycero-3-phosphocholine + 1-organyl-2-lyso-sn-glycero-3-phosphoethanolamine = 1-organyl-2-acyl-sn-glycero-3-phosphoethanolamine + 1-organyl-2-lyso-sn-glycero-3-phosphocholine
   note: natural substrates, generic
   ids: KEGG R04721; MetaCyc 2.3.1.148-RXN; BRENDA BR1623
- Platelet-activating factor acetyltransferase (EC 2.3.1.149): 1-alkyl-2-acetyl-sn-glycero-3-phosphocholine + 1-organyl-2-lyso-sn-glycero-3-phospholipid = 1-alkyl-2-lyso-sn-glycero-3-phosphocholine + 1-organyl-2-acetyl-sn-glycero-3-phospholipid
   note: natural substrates, generic
   ids: KEGG R04722; MetaCyc 2.3.1.149-RXN; BRENDA BR1624
- alcohol O-cinnamoyltransferase (EC 2.3.1.152): 1-O-trans-Cinnamoyl-beta-D-glucopyranose + ROH = alkyl cinnamate + glucose
   note: natural substrates, generic
   ids: KEGG R04411; MetaCyc 2.3.1.152-RXN; BRENDA BR1628
- anthocyanin 5-(6'''-hydroxycinnamoyltransferase) (EC 2.3.1.153): p-Coumaroyl-CoA + Anthocyanidin-3,5-diglucoside <=> CoA + Anthocyanidin 3-glucoside-5-hydroxycinnamoylglucoside
   note: general reaction; natural substrates
   ids: KEGG R05163; MetaCyc RXN-7945; BRENDA BR1629
- isopenicillin-N N-acyltransferase (EC 2.3.1.164): phenylacetyl-CoA + isopenicillin N + H2O = CoA + penicillin G + L-2-aminohexanedioate
   note: general reaction: R06361; natural substrates
   ids: KEGG R04868; MetaCyc 2.3.1.164-RXN; BRENDA BR40564
- hydrogen-sulfide S-acetyltransferase (EC 2.3.1.10): acetyl-CoA + hydrogen sulfide = CoA + thioacetate
   note: natural substrates
   ids: KEGG R01850; MetaCyc HYDROGEN-SULFIDE-S-ACETYLTRANSFERASE-RXN; BRENDA BR43963
- [myelin-proteolipid] O-palmitoyltransferase (EC 2.3.1.100): palmitoyl-CoA + [myelin proteolipid] = CoA + O-palmitoyl-[myelin proteolipid]
   note: natural substrates
   ids: MetaCyc 2.3.1.100-RXN; BRENDA BR43964
- tartronate O-hydroxycinnamoyltransferase (EC 2.3.1.106): sinapoyl-CoA + 2-hydroxymalonate = CoA + sinapoyltartronate
   note: natural substrates
   ids: KEGG R03965; MetaCyc 2.3.1.106-RXN; BRENDA BR43970
- thioethanolamine S-acetyltransferase (EC 2.3.1.11): acetyl-CoA + 2-aminoethanethiol = CoA + S-(2-aminoethyl)thioacetate
   note: natural substrates
   ids: KEGG R03668; MetaCyc THIOETHANOLAMINE-S-ACETYLTRANSFERASE-RXN; BRENDA BR43974
- 3,4-dichloroaniline N-malonyltransferase (EC 2.3.1.114); arylamine N-acetyltransferase (EC 2.3.1.5): malonyl-CoA + 3,4-dichloroaniline = CoA + N-(3,4-dichlorophenyl)-malonamate
   note: natural substrates
   ids: KEGG R04050; MetaCyc 2.3.1.114-RXN; BRENDA BR43977
- flavonol-3-O-beta-glucoside O-malonyltransferase (EC 2.3.1.116): malonyl-CoA + flavonol 3-O-beta-D-glucoside = CoA + flavonol 3-O-(6-O-malonyl-beta-D-glucoside)
   note: natural substrates
   ids: KEGG R04356; MetaCyc 2.3.1.116-RXN; BRENDA BR43979
- N-hydroxyarylamine O-acetyltransferase (EC 2.3.1.118): acetyl-CoA + an N-hydroxyarylamine = CoA + an N-acetoxyarylamine
   note: general reaction (see R04024); natural substrates, generic
   ids: KEGG R04024,R08386; MetaCyc 2.3.1.118-RXN; BRENDA BR43981
- dolichol O-acyltransferase (EC 2.3.1.123): palmitoyl-CoA + dolichol = CoA + dolichyl palmitate
   note: natural substrates, polymer
   ids: KEGG R02138; MetaCyc DOLICHOL-O-ACYLTRANSFERASE-RXN; BRENDA BR43985
- ornithine N-benzoyltransferase (EC 2.3.1.127): 2 benzoyl-CoA + L-ornithine = 2 CoA + N2,N5-dibenzoyl-L-ornithine
   note: natural substrates
   ids: KEGG R00664; MetaCyc ORNITHINE-N-BENZOYLTRANSFERASE-RXN; BRENDA BR43988
- glycine N-acyltransferase (EC 2.3.1.13): acyl-CoA + glycine = CoA + N-acylglycine
   note: general reaction; natural substrates, generic
   ids: KEGG R00395; MetaCyc GLYCINE-N-ACYLTRANSFERASE-RXN; BRENDA BR43991
- galactarate O-hydroxycinnamoyltransferase (EC 2.3.1.130): feruloyl-CoA + galactarate = CoA + O-feruloylgalactarate
   note: natural substrates
   ids: KEGG R03727; MetaCyc 2.3.1.130-RXN; BRENDA BR43992
- carnitine O-octanoyltransferase (EC 2.3.1.137); carnitine O-acetyltransferase (EC 2.3.1.7): octanoyl-CoA + L-carnitine = CoA + L-octanoylcarnitine
   note: natural substrates
   ids: KEGG R03779; MetaCyc CARNITINE-O-OCTANOYLTRANSFERASE-RXN; SABIO-RK 3538; BRENDA BR43997,BS435674
- putrescine N-hydroxycinnamoyltransferase (EC 2.3.1.138): caffeoyl-CoA + putrescine = CoA + N-caffeoylputrescine
   note: natural substrates
   ids: KEGG R01944; MetaCyc 2.3.1.138-RXN; BRENDA BR43998
- ecdysone O-acyltransferase (EC 2.3.1.139): palmitoyl-CoA + ecdysone = CoA + ecdysone palmitate
   note: natural substrates
   ids: KEGG R02375; MetaCyc ECDYSONE-O-ACYLTRANSFERASE-RXN; BRENDA BR43999
- 10-hydroxytaxane O-acetyltransferase (EC 2.3.1.163): acetyl-CoA + 10-desacetyltaxuyunnanin C = CoA + taxuyunnanin C
   note: natural substrates
   ids: KEGG R07252; MetaCyc 2.3.1.163-RXN; BRENDA BR44012
- galactoside O-acetyltransferase (EC 2.3.1.18): acetyl-CoA + a beta-D-galactoside = CoA + a 6-acetyl-beta-D-galactoside
   note: natural substrates
   ids: KEGG R02616; MetaCyc GALACTOACETYLTRAN-RXN; BRENDA BR44016
- imidazole N-acetyltransferase (EC 2.3.1.2): acetyl-CoA + imidazole = CoA + N-acetylimidazole
   note: natural substrates
   ids: KEGG R03621; MetaCyc IMIDAZOLE-N-ACETYLTRANSFERASE-RXN; BRENDA BR44018
- diacylglycerol O-acyltransferase (EC 2.3.1.20); 2-acylglycerol O-acyltransferase (EC 2.3.1.22): acyl-CoA + 2-acylglycerol = CoA + diacylglycerol
   note: general reaction   also acylating at sn-3 position; natural substrates, generic
   ids: KEGG R01368; MetaCyc 2-ACYLGLYCEROL-O-ACYLTRANSFERASE-RXN; BRENDA BR44021
- sterol O-acyltransferase (EC 2.3.1.26): a long-chain acyl-CoA + a sterol = CoA + a long-chain 3-hydroxysterol ester
   note: natural substrates, generic
   ids: MetaCyc RXN-20233; BRENDA BR44025
- cortisol O-acetyltransferase (EC 2.3.1.27): acetyl-CoA + cortisol = CoA + cortisol 21-acetate
   note: natural substrates
   ids: KEGG R02837; MetaCyc CORTISOL-O-ACETYLTRANSFERASE-RXN; BRENDA BR44026
- chloramphenicol O-acetyltransferase (EC 2.3.1.28): acetyl-CoA + chloramphenicol = CoA + chloramphenicol 3-acetate
   note: natural substrates
   ids: KEGG R03065; MetaCyc CHLORAMPHENICOL-O-ACETYLTRANSFERASE-RXN; BRENDA BR44027
- histidine N-acetyltransferase (EC 2.3.1.33): acetyl-CoA + L-histidine = CoA + N-acetyl-L-histidine
   note: natural substrates
   ids: KEGG R01160; MetaCyc HISTIDINE-N-ACETYLTRANSFERASE-RXN; BRENDA BR44033
- D-tryptophan N-acetyltransferase (EC 2.3.1.34): acetyl-CoA + D-tryptophan = CoA + N-acetyl-D-tryptophan
   note: natural substrates
   ids: KEGG R02481; MetaCyc D-TRYPTOPHAN-N-ACETYLTRANSFERASE-RXN; BRENDA BR44034
- D-amino-acid N-acetyltransferase (EC 2.3.1.36): acetyl-CoA + a D-amino acid = CoA + an N-acetyl-D-amino acid
   note: natural substrates, generic
   ids: KEGG R02191; MetaCyc D-AMINO-ACID-N-ACETYLTRANSFERASE-RXN; BRENDA BR44036
- N-acetylneuraminate 4-O-acetyltransferase (EC 2.3.1.44): acetyl-CoA + N-acetylneuraminate = CoA + N-acetyl-4-O-acetylneuraminate
   note: natural substrates
   ids: KEGG R01806; MetaCyc 2.3.1.44-RXN; BRENDA BR44045
- N-acetylneuraminate 7-O(or 9-O)-acetyltransferase (EC 2.3.1.45): acetyl-CoA + N-acetylneuraminate = CoA + N-acetyl-7-O(or 9-O)-acetylneuraminate
   note: natural substrates
   ids: KEGG R01808; MetaCyc RXN-7864; BRENDA BR44046
-  (EC 2.3.1); histone acetyltransferase (EC 2.3.1.48): acetyl-CoA + [protein]-L-lysine = CoA + [protein]-N6-acetyl-L-lysine
   note: natural substrates, protein
   ids: MetaCyc RXN0-7160; BRENDA BR44049
- N-hydroxyarylamine O-acetyltransferase (EC 2.3.1.118); arylamine N-acetyltransferase (EC 2.3.1.5): acetyl-CoA + an arylamine = CoA + an N-acetylarylamine
   note: natural substrates
   ids: KEGG R02387; MetaCyc ARYLAMINE-N-ACETYLTRANSFERASE-RXN; SABIO-RK 9098; BRENDA BR44051,BS320366,BS370329
- aromatic-hydroxylamine O-acetyltransferase (EC 2.3.1.56): N-hydroxy-4-acetylaminobiphenyl + N-hydroxy-4-aminobiphenyl = N-hydroxy-4-aminobiphenyl + N-acetoxy-4-aminobiphenyl
   note: natural substrates
   ids: KEGG R04271; MetaCyc 2.3.1.56-RXN; BRENDA BR44057
- gentamicin 2'-N-acetyltransferase (EC 2.3.1.59): acetyl-CoA + gentamicin C1a = CoA + N2'-acetylgentamicin C1a
   note: natural substrates
   ids: KEGG R03056; MetaCyc GENTAMICIN-2-N-ACETYLTRANSFERASE-RXN; BRENDA BR44060
- leucine N-acetyltransferase (EC 2.3.1.66): acetyl-CoA + L-leucine = CoA + N-acetyl-L-leucine
   note: natural substrates
   ids: KEGG R01089; MetaCyc LEUCINE-N-ACETYLTRANSFERASE-RXN; BRENDA BR44067
- glutamine N-acyltransferase (EC 2.3.1.68): acyl-CoA + L-glutamine = CoA + N-acyl-L-glutamine
   note: natural substrates, generic
   ids: KEGG R00577; MetaCyc GLUTAMINE-N-ACYLTRANSFERASE-RXN; BRENDA BR44069
- monoterpenol O-acetyltransferase (EC 2.3.1.69): acetyl-CoA + a monoterpenol = CoA + a monoterpenol acetate ester
   note: general reaction (see R08530, R08531 and R08532); natural substrates
   ids: KEGG R03017; MetaCyc MONOTERPENOL-O-ACETYLTRANSFERASE-RXN; BRENDA BR44070
- glycine N-acyltransferase (EC 2.3.1.13); glutamine N-phenylacetyltransferase (EC 2.3.1.14); glycine N-benzoyltransferase (EC 2.3.1.71): benzoyl-CoA + glycine = CoA + hippurate
   note: natural substrates
   ids: KEGG R02452; MetaCyc GLYCINE-N-BENZOYLTRANSFERASE-RXN; SABIO-RK 2385; BRENDA BR44073
- diacylglycerol-sterol O-acyltransferase (EC 2.3.1.73): a 1,2-diacyl-sn-glycerol + sterol = a 1-acyl-sn-glycerol + sterol ester
   note: general reaction (see R02692); natural substrates, generic
   ids: KEGG R02693; MetaCyc 2.3.1.73-RXN; BRENDA BR44075
- triacylglycerol-sterol O-acyltransferase (EC 2.3.1.77): triacylglycerol + a 3beta-hydroxysteroid = diacylglycerol + a 3beta-hydroxysteroid ester
   note: general reaction; natural substrates, generic
   ids: KEGG R04055; MetaCyc 2.3.1.77-RXN; BRENDA BR44079
- maltose O-acetyltransferase (EC 2.3.1.79): acetyl-CoA + maltose = CoA + 6-O-acetyl-alpha-D-glucopyranosyl-(1->4)-D-glucose
   note: natural substrates
   ids: KEGG R01556,R06251; MetaCyc MALTACETYLTRAN-RXN; BRENDA BR44081
- aminoglycoside 3-N-acetyltransferase (EC 2.3.1.81): acetyl-CoA + a 2-deoxystreptamine antibiotic = CoA + N3-acetyl-2-deoxystreptamine antibiotic
   note: natural substrates
   ids: KEGG R04348; MetaCyc AMINOGLYCOSIDE-N3-ACETYLTRANSFERASE-RXN; BRENDA BR44084
- phosphatidylcholine-dolichol O-acyltransferase (EC 2.3.1.83): 3-sn-phosphatidylcholine + dolichol = 1-acyl-sn-glycero-3-phosphocholine + acyldolichol
   note: natural substrates, generic, polymer
   ids: KEGG R04227; MetaCyc 2.3.1.83-RXN; BRENDA BR44085
- ethanol O-acetyltransferase (EC 2.3.1.268); alcohol O-acetyltransferase (EC 2.3.1.84): acetyl-CoA + a primary alcohol = CoA + an acetyl ester
   note: general reaction; natural substrates
   ids: KEGG R00627; MetaCyc ALCOHOL-O-ACETYLTRANSFERASE-RXN,RXN-12363; BRENDA BR44086,BR52319
- arylamine N-acetyltransferase (EC 2.3.1.5); diamine N-acetyltransferase (EC 2.3.1.57); aralkylamine N-acetyltransferase (EC 2.3.1.87): acetyl-CoA + a 2-arylethylamine = CoA + an N-acetyl-2-arylethylamine
   note: general reaction (see R02911); natural substrates
   ids: KEGG R03760; MetaCyc ARALKYLAMINE-N-ACETYLTRANSFERASE-RXN; SABIO-RK 14678; BRENDA BR44089
- aminoglycoside 6'-N-acetyltransferase (EC 2.3.1.82): acetyl-CoA + kanamycin-B = CoA + N6'-acetylkanamycin-B
   note: natural substrates
   ids: KEGG R01889; MetaCyc AMINOGLYCOSIDE-N6-ACETYLTRANSFERASE-RXN; SABIO-RK 11224; BRENDA BR47413
- gentamicin 3-N-acetyltransferase (EC 2.3.1.60); aminoglycoside 3-N-acetyltransferase (EC 2.3.1.81): acetyl-CoA + gentamicin C = CoA + N3-acetylgentamicin C
   note: natural substrates
   ids: KEGG R03767; MetaCyc GENTAMICIN-3-N-ACETYLTRANSFERASE-RXN; BRENDA BR47459
- anthranilate N-malonyltransferase (EC 2.3.1.113): malonyl-CoA + anthranilate = CoA + N-malonylanthranilate
   note: natural substrates
   ids: KEGG R00989; MetaCyc ANTHRANILATE-N-MALONYLTRANSFERASE-RXN; BRENDA BR47640
- D-tryptophan N-malonyltransferase (EC 2.3.1.112): malonyl-CoA + D-tryptophan = CoA + N2-malonyl-D-tryptophan
   note: natural substrates
   ids: KEGG R02482; MetaCyc D-TRYPTOPHAN-N-MALONYLTRANSFERASE-RXN; BRENDA BR48045
- anthocyanin 6''-O-malonyltransferase (EC 2.3.1.171): malonyl-CoA + an anthocyanidin 3-O-beta-D-glucoside = CoA + an anthocyanidin 3-O-(6-O-malonyl-beta-D-glucoside)
   note: natural substrates
   ids: KEGG R07255; MetaCyc 2.3.1.171-RXN; BRENDA BR48508
- tropine acyltransferase (EC 2.3.1.185): an acyl-CoA + tropine = CoA + an O-acyltropine
   note: natural substrates, generic
   ids: KEGG R08712; MetaCyc RXN-9294; BRENDA BR48882
- pseudotropine acyltransferase (EC 2.3.1.186): an acyl-CoA + pseudotropine = CoA + an O-acylpseudotropine
   note: natural substrates, generic
   ids: KEGG R08713; MetaCyc RXN-9295; BRENDA BR48883
- tRNAMet cytidine acetyltransferase (EC 2.3.1.193): [elongator tRNAMet]-cytidine34 + ATP + acetyl-CoA + H2O = CoA + [elongator tRNAMet]-N4-acetylcytidine34 + ADP + phosphate
   note: natural substrates, nucleotide
   ids: MetaCyc RXN0-5418; BRENDA BR49252
- acetoacetyl-CoA synthase (EC 2.3.1.194): acetyl-CoA + malonyl-CoA = acetoacetyl-CoA + CoA + CO2
   note: natural substrates
   ids: MetaCyc RXN-11497; BRENDA BR49309
- protein S-acyltransferase (EC 2.3.1.225): palmitoyl-CoA + [protein]-L-cysteine = [protein]-S-palmitoyl-L-cysteine + CoA
   note: natural substrates, protein
   ids: MetaCyc RXN-14554; BRENDA BR49373
- 3,5,7-trioxododecanoyl-CoA synthase (EC 2.3.1.206): 3 malonyl-CoA + hexanoyl-CoA = 3 CoA + 3,5,7-trioxododecanoyl-CoA + 3 CO2
   note: natural substrates
   ids: MetaCyc RXN-7852; BRENDA BR50284
- bisdemethoxycurcumin synthase (EC 2.3.1.211): 2 4-coumaroyl-CoA + malonyl-CoA + H2O = 3 CoA + bisdemethoxycurcumin + 2 CO2
   note: natural substrates
   ids: MetaCyc RXN-13958; BRENDA BR50403
- acetyl-CoA-benzylalcohol acetyltransferase (EC 2.3.1.224); alcohol O-acetyltransferase (EC 2.3.1.84): acetyl-CoA + cinnamyl alcohol = CoA + cinnamyl acetate
   note: natural substrates
   ids: MetaCyc RXN-14454; BRENDA BR50640
- isovaleryl-homoserine lactone synthase (EC 2.3.1.228): 3-Methylbutanoyl-CoA + S-Adenosyl-L-methionine <=> CoA + 5'-Methylthioadenosine + N-Isovaleryl-L-homoserine lactone
   note: natural substrates
   ids: MetaCyc RXN-14718; BRENDA BR50758
- 4-coumaroyl-homoserine lactone synthase (EC 2.3.1.229): 4-coumaroyl-CoA + S-adenosyl-L-methionine = CoA + S-methyl-5'-thioadenosine + N-(4-coumaroyl)-L-homoserine lactone
   note: natural substrates
   ids: MetaCyc RXN-14719; BRENDA BR50759
- 2-heptyl-4(1H)-quinolone synthase (EC 2.3.1.230); heptylquinolone synthase (EC 2.3.1.B38): octanoyl-CoA + (2-aminobenzoyl)acetate = 2-heptyl-4-quinolone + CoA + CO2 + H2O
   note: This is a multi-step reaction that has not been completely characterized |CITS: [20738404]|.; natural substrates
   ids: MetaCyc RXN-17711; BRENDA BR50796
- methanol O-anthraniloyltransferase (EC 2.3.1.232): anthraniloyl-CoA + methanol = CoA + O-methyl anthranilate
   note: natural substrates
   ids: MetaCyc RXN-14835; SABIO-RK 14185; BRENDA BR50946
- 5-methylnaphthoic acid synthase (EC 2.3.1.236): acetyl-CoA + 5 malonyl-CoA + 3 NADPH + 3 H+ = 5-methyl-1-naphthoate + 6 CoA + 5 CO2 + 4 H2O + 3 NADP+
   note: natural substrates
   ids: MetaCyc RXN-15688; BRENDA BR51187
- neocarzinostatin naphthoate synthase (EC 2.3.1.237): acetyl-CoA + 5 malonyl-CoA + 2 NADPH + 2 H+ = 2-hydroxy-5-methyl-1-naphthoate + 6 CoA + 5 CO2 + 3 H2O + 2 NADP+
   note: natural substrates
   ids: MetaCyc RXN-15689; BRENDA BR51201
- protein acetyllysine N-acetyltransferase (EC 2.3.1.286); protein-lysine desuccinylase (NAD+) (EC 2.3.1.B43): NAD+ + [protein]-N6-acetyl-L-lysine = nicotinamide + [protein]-L-lysine + 2'-O-acetyl-ADP-ribose
   note: natural substrates, protein
   ids: MetaCyc RXN0-7078; BRENDA BR51226
- spermidine disinapoyl transferase (EC 2.3.1.248): 2 sinapoyl-CoA + spermidine = 2 CoA + N1,N8-bis(sinapoyl)-spermidine
   note: natural substrates
   ids: MetaCyc RXN-16472; BRENDA BR51400
- spermidine dicoumaroyl transferase (EC 2.3.1.249): 2 4-coumaroyl-CoA + spermidine = 2 CoA + N1,N8-bis(4-coumaroyl)-spermidine
   note: natural substrates
   ids: MetaCyc RXN-16473; BRENDA BR51401
- lipid IVA palmitoyltransferase (EC 2.3.1.251): 1-palmitoyl-2-acyl-sn-glycero-3-phosphocholine + lipid IIA = 2-acyl-sn-glycero-3-phosphocholine + lipid IIB
   note: natural substrates, generic
   ids: MetaCyc RXN-16274; BRENDA BR51521
- lipid IVA palmitoyltransferase (EC 2.3.1.251): 1-palmitoyl-2-acyl-sn-glycero-3-phosphocholine + lipid IVA = 2-acyl-sn-glycero-3-phosphocholine + lipid IVB
   note: natural substrates, generic
   ids: MetaCyc RXN-16275; BRENDA BR51522
- N-terminal L-serine Nalpha-acetyltransferase NatD (EC 2.3.1.257): acetyl-CoA + an N-terminal-L-seryl-[histone H4] = an N-terminal-Nalpha-acetyl-L-seryl-[histone H4] + CoA
   note: natural substrates, protein
   ids: MetaCyc RXN-17866; BRENDA BR51873
- N-terminal L-serine Nalpha-acetyltransferase NatD (EC 2.3.1.257): acetyl-CoA + an N-terminal-L-seryl-[histone H2A] = an N-terminal-Nalpha-acetyl-L-seryl-[histone H2A] + CoA
   note: natural substrates, protein
   ids: MetaCyc RXN-17865; BRENDA BR51874
- N-terminal methionine Nalpha-acetyltransferase NatE (EC 2.3.1.258): acetyl-CoA + an N-terminal-L-methionyl-L-alanyl-[protein] = an N-terminal-Nalpha-acetyl-L-methionyl-L-alanyl-[protein] + CoA
   note: natural substrates, protein
   ids: MetaCyc RXN-17869; BRENDA BR51875
- N-terminal methionine Nalpha-acetyltransferase NatE (EC 2.3.1.258): acetyl-CoA + an N-terminal-L-methionyl-L-seryl-[protein] = an N-terminal-Nalpha-acetyl-L-methionyl-L-seryl-[protein] + CoA
   note: natural substrates, protein
   ids: MetaCyc RXN-17870; BRENDA BR51876
- N-terminal methionine Nalpha-acetyltransferase NatE (EC 2.3.1.258): acetyl-CoA + an N-terminal-L-methionyl-L-valyl-[protein] = an N-terminal-Nalpha-acetyl-L-methionyl-L-valyl-[protein] + CoA
   note: natural substrates, protein
   ids: MetaCyc RXN-17868; BRENDA BR51877
- N-terminal methionine Nalpha-acetyltransferase NatE (EC 2.3.1.258): acetyl-CoA + an N-terminal-L-methionyl-L-threonyl-[protein] = an N-terminal-Nalpha-acetyl-L-methionyl-L-threonyl-[protein] + CoA
   note: natural substrates, protein
   ids: MetaCyc RXN-17871; BRENDA BR51878
- N-terminal methionine Nalpha-acetyltransferase NatE (EC 2.3.1.258): acetyl-CoA + an N-terminal-L-methionyl-L-lysyl-[protein] = an N-terminal-Nalpha-acetyl-L-methionyl-L-lysyl-[protein] + CoA
   note: natural substrates, protein
   ids: MetaCyc RXN-17867; BRENDA BR51879
- N-terminal methionine Nalpha-acetyltransferase NatF (EC 2.3.1.259): acetyl-CoA + an N-terminal-L-methionyl-[transmembrane protein] = an N-terminal-Nalpha-acetyl-L-methionyl-[transmembrane protein] + CoA
   note: natural substrates, protein
   ids: MetaCyc RXN-17872; BRENDA BR51883
- phloroglucinol synthase (EC 2.3.1.253): 3 malonyl-CoA = phloroglucinol + 3 CO2 + 3 CoA
   note: natural substrates
   ids: MetaCyc RXN-17845; BRENDA BR51884
- anthraniloyl-CoA anthraniloyltransferase (EC 2.3.1.262): anthraniloyl-CoA + malonyl-CoA = 2-aminobenzoylacetyl-CoA + CoA + CO2
   note: natural substrates
   ids: MetaCyc RXN-17710; SABIO-RK 15891; BRENDA BR51962
- beta-lysine N6-acetyltransferase (EC 2.3.1.264): acetyl-CoA + (3S)-3,6-diaminohexanoate = CoA + (3S)-6-acetamido-3-aminohexanoate
   note: natural substrates
   ids: MetaCyc RXN-18530; BRENDA BR52056
- [ribosomal protein S18]-alanine N-acetyltransferase (EC 2.3.1.266): acetyl-CoA + an N-terminal L-alanyl-[S18 protein of 30S ribosome] = CoA + an N-terminal N-acetyl-L-alanyl-[S18 protein of 30S ribosome]
   note: natural substrates, protein
   ids: MetaCyc 2.3.1.128-RXN; BRENDA BR52317
- [ribosomal protein S5]-alanine N-acetyltransferase (EC 2.3.1.267): acetyl-CoA + an N-terminal L-alanyl-[S5 protein of 30S ribosome] = CoA + an N-terminal N-acetyl-L-alanyl-[S5 protein of 30S ribosome]
   note: natural substrates, protein
   ids: MetaCyc RXN-18434; BRENDA BR52318
- L-glutamate-5-semialdehyde N-acetyltransferase (EC 2.3.1.271): acetyl-CoA + L-glutamate-5-semialdehyde = CoA + N-acetyl-L-glutamate 5-semialdehyde
   note: natural substrates
   ids: MetaCyc RXN-19376; BRENDA BR52411
- 2-acetylphloroglucinol acetyltransferase (EC 2.3.1.272): 2 2-acetylphloroglucinol = 2,4-diacetylphloroglucinol + phloroglucinol
   note: natural substrates
   ids: MetaCyc RXN-19597; BRENDA BR52412
- diglucosylglycerate octanoyltransferase (EC 2.3.1.273): octanoyl-CoA + 2-O-[alpha-D-glucopyranosyl-(1->6)-alpha-D-glucopyranosyl]-D-glycerate = 2-O-[6-O-octanoyl-alpha-D-glucopyranosyl-(1->6)-alpha-D-glucopyranosyl]-D-glycerate + CoA
   note: natural substrates
   ids: MetaCyc RXN-19396; BRENDA BR52483
- 3'-(hydroxy)phthioceranyl-2'-palmitoyl(stearoyl)-2-O-sulfo-trehalose (hydroxy)phthioceranyltransferase (EC 2.3.1.284): 3 3'-(Hydroxy)phthioceranyl-2'-palmitoyl(stearoyl)-2-O-sulfo-alpha,alpha-trehalose <=> 3,6,6'-Tris-(hydroxy)phthioceranyl-2-palmitoyl(stearoyl)-2'-sulfo-alpha,alpha-trehalose + 2 2'-Palmitoyl/stearoyl-2-O-sulfo-alpha,alpha-trehalose
   note: natural substrates
   ids: MetaCyc RXN-17328; BRENDA BR52688
- protein acetyllysine N-acetyltransferase (EC 2.3.1.286): [protein]-N6-acetyl-L-lysine + NAD+ = [protein]-N6-[1,1-(5-adenosylyl-alpha-D-ribose-1,2-di-O-yl)ethyl]-L-lysine + nicotinamide
   note: natural substrates, protein
   ids: MetaCyc RXN-19919; BRENDA BR52735
- phthioceranic/hydroxyphthioceranic acid synthase (EC 2.3.1.287): 8 (S)-Methylmalonyl-CoA + Palmitoyl-[(hydroxy)phthioceranic acid synthase] + 16 NADPH + 16 H+ <=> 8 CoA + C40-Phthioceranyl-[(hydroxy)phthioceranic acid synthase] + 16 NADP+ + 8 CO2 + 8 H2O
   note: natural substrates, protein
   ids: MetaCyc RXN-17321; BRENDA BR52737
- phthioceranic/hydroxyphthioceranic acid synthase (EC 2.3.1.287): 7 (S)-Methylmalonyl-CoA + Palmitoyl-[(hydroxy)phthioceranic acid synthase] + 14 NADPH + 14 H+ <=> 7 CO2 + C37-Phthioceranyl-[(hydroxy)phthioceranic acid synthase] + 14 NADP+ + 7 CoA + 7 H2O
   note: natural substrates, protein
   ids: MetaCyc RXN-17202; BRENDA BR52738
- 2-O-sulfo trehalose long-chain-acyltransferase (EC 2.3.1.288): stearoyl-CoA + 2-O-sulfo-alpha,alpha-trehalose = 2-O-sulfo-2'-stearoyl-alpha,alpha-trehalose + CoA
   note: natural substrates
   ids: MetaCyc RXN-17326; BRENDA BR52827
- aureothin polyketide synthase system (EC 2.3.1.289): 4-nitrobenzoyl-CoA + malonyl-CoA + 4 (S)-methylmalonyl-CoA + 4 NADPH + 4 H+ = demethylluteothin + 5 CO2 + 6 CoA + 4 NADP+ + 3 H2O
   note: natural substrates
   ids: MetaCyc RXN-20241; BRENDA BR52829
- spectinabilin polyketide synthase system (EC 2.3.1.290): 4-nitrobenzoyl-CoA + malonyl-CoA + 6 (S)-methylmalonyl-CoA + 6 NADPH + 4 H+ = demethyldeoxyspectinabilin + 7 CO2 + 8 CoA + 6 NADP+ + 5 H2O
   note: natural substrates, polymer
   ids: MetaCyc RXN-20242; BRENDA BR52830
- sphingosine N-acyltransferase (EC 2.3.1.24); sphingoid base N-palmitoyltransferase (EC 2.3.1.291): palmitoyl-CoA + a sphingoid base = an N-(palmitoyl)-sphingoid base + CoA
   note: natural substrates
   ids: MetaCyc RXN-20393; SABIO-RK 10641; BRENDA BR52831
- very-long-chain ceramide synthase (EC 2.3.1.297): a very-long-chain fatty acyl-CoA + a sphingoid base = a very-long-chain ceramide + CoA
   note: natural substrates, generic, protein
   ids: MetaCyc RXN-20364; BRENDA BR52919
- ultra-long-chain ceramide synthase (EC 2.3.1.298): an ultra-long-chain fatty acyl-CoA + a sphingoid base = an ultra-long-chain ceramide + CoA
   note: natural substrates, generic, protein
   ids: MetaCyc RXN-20365; BRENDA BR52920
- sphingosine N-acyltransferase (EC 2.3.1.24); sphingoid base N-stearoyltransferase (EC 2.3.1.299): stearoyl-CoA + a sphingoid base = an N-(stearoyl)-sphingoid base + CoA
   note: natural substrates
   ids: MetaCyc RXN-20392; SABIO-RK 10604; BRENDA BR52921
- [beta-tubulin]-L-lysine N-acetyltransferase (EC 2.3.1.309): acetyl-CoA + a [beta-tubulin]-L-lysine = CoA + a [beta-tubulin]-N6-acetyl-L-lysine
   note: natural substrates
   ids: MetaCyc RXN-22632; BRENDA BR53485
- phosphatidylcholine-sterol O-acyltransferase (EC 2.3.1.43): 4-nitrophenyl butyrate + H2O = 4-nitrophenol + butyrate
   note: natural substrates
   ids: MetaCyc RXN-20738; SABIO-RK 9766; BRENDA BS115376
- alpha-tubulin N-acetyltransferase (EC 2.3.1.108): acetyl-CoA + alpha-tubulin L-lysine = CoA + alpha-tubulin N6-acetyl-L-lysine
   note: natural substrates
   ids: MetaCyc TUBULIN-N-ACETYLTRANSFERASE-RXN; BRENDA BS320276
- arginine N-succinyltransferase (EC 2.3.1.109): succinyl-CoA + L-ornithine = CoA + N2-succinyl-L-ornithine
   note: natural substrates
   ids: MetaCyc RXN-7561; BRENDA BS320278
- dihydrolipoyllysine-residue acetyltransferase (EC 2.3.1.12); dihydrolipoyllysine-residue (2-methylpropanoyl)transferase (EC 2.3.1.168): dihydrolipoamide + acetyl-CoA = S-acetyldihydrolipoamide + CoA
   note: Note:  Dihydrolipoamide is used to substitute for dihydrolipoate in assays conducted in vitro, and S-acetyldihydrolipoamide is used to substitute for S-acetyldihydrolipoate in vitro |CITS: [4900507]|.; natural substrates
   ids: MetaCyc DIHYDLIPACETRANS-RXN; SABIO-RK 59; BRENDA BS320377
- carnitine O-octanoyltransferase (EC 2.3.1.137); carnitine O-palmitoyltransferase (EC 2.3.1.21); choline O-acetyltransferase (EC 2.3.1.6); carnitine O-acetyltransferase (EC 2.3.1.7): acetyl-CoA + carnitine = CoA + O-acetylcarnitine
   note: natural substrates
   ids: KEGG R02396; MetaCyc CARNITINE-O-ACETYLTRANSFERASE-RXN; SABIO-RK 10182,420; BRENDA BR44071,BS320451,BS321221,BS451962
- carnitine O-octanoyltransferase (EC 2.3.1.137); carnitine O-palmitoyltransferase (EC 2.3.1.21); carnitine O-acetyltransferase (EC 2.3.1.7): butyryl-CoA + L-carnitine = butyryl-L-carnitine + CoA
   note: natural substrates
   ids: MetaCyc RXN-18368; SABIO-RK 6699; BRENDA BS320457,BS435374
- carnitine O-octanoyltransferase (EC 2.3.1.137); carnitine O-palmitoyltransferase (EC 2.3.1.21): myristoyl-CoA + L-carnitine = myristoyl-L-carnitine + CoA
   note: natural substrates
   ids: MetaCyc RXN-18370; BRENDA BS320459
- carnitine O-octanoyltransferase (EC 2.3.1.137); carnitine O-palmitoyltransferase (EC 2.3.1.21); carnitine O-acetyltransferase (EC 2.3.1.7): hexanoyl-CoA + L-carnitine = CoA + L-hexanoylcarnitine
   note: natural substrates
   ids: MetaCyc RXN-18369; BRENDA BS320463
- carnitine O-octanoyltransferase (EC 2.3.1.137); carnitine O-palmitoyltransferase (EC 2.3.1.21); carnitine O-acetyltransferase (EC 2.3.1.7): decanoyl-CoA + L-carnitine = L-decanoyl-L-carnitine + CoA
   note: natural substrates
   ids: MetaCyc RXN-18371; SABIO-RK 6694; BRENDA BS320467
- carnitine O-octanoyltransferase (EC 2.3.1.137); carnitine O-palmitoyltransferase (EC 2.3.1.21): dodecanoyl-CoA + L-carnitine = L-dodecanoyl-L-carnitine + CoA
   note: natural substrates
   ids: MetaCyc RXN-18373; BRENDA BS320469
- glycerol-3-phosphate 1-O-acyltransferase (EC 2.3.1.15): palmitoyl-[acyl-carrier protein] + sn-glycerol 3-phosphate = acyl-carrier protein + 1-palmitoyl-sn-glycerol 3-phosphate
   note: natural substrates
   ids: MetaCyc RXN-17018; SABIO-RK 11371; BRENDA BS320530
- glycerol-3-phosphate 1-O-acyltransferase (EC 2.3.1.15): cis-vaccenoyl-[acyl-carrier protein] + sn-glycerol 3-phosphate = acyl-carrier protein + 1-cis-vaccenoyl-sn-glycerol 3-phosphate
   note: natural substrates, generic, protein
   ids: MetaCyc RXN-17016; BRENDA BS320531
- carnitine O-palmitoyltransferase (EC 2.3.1.21): stearoyl-CoA + L-carnitine = CoA + L-stearoylcarnitine
   note: natural substrates
   ids: MetaCyc RXN-18372; BRENDA BS320676
- sphingosine N-acyltransferase (EC 2.3.1.24); sphingoid base N-palmitoyltransferase (EC 2.3.1.291); very-long-chain ceramide synthase (EC 2.3.1.297); ultra-long-chain ceramide synthase (EC 2.3.1.298); sphingoid base N-stearoyltransferase (EC 2.3.1.299): palmitoyl-CoA + sphinganine = CoA + N-palmitoylsphinganine
   note: natural substrates
   ids: MetaCyc RXN-20367; BRENDA BS320739
- sterol O-acyltransferase (EC 2.3.1.26): oleoyl-CoA + cholesterol = CoA + cholesteryl oleate
   note: natural substrates
   ids: MetaCyc RXN-20221; SABIO-RK 14935; BRENDA BS320750
- sterol O-acyltransferase (EC 2.3.1.26): palmitoyl-CoA + cholesterol = CoA + cholesteryl palmitate
   note: natural substrates
   ids: MetaCyc RXN-20231; BRENDA BS320752
- sterol O-acyltransferase (EC 2.3.1.26): stearyl-CoA + cholesterol = CoA + cholesteryl stearate
   note: natural substrates
   ids: MetaCyc RXN-20218; BRENDA BS320753
- sterol O-acyltransferase (EC 2.3.1.26): linoleoyl-CoA + cholesterol = CoA + cholesteryl linoleate
   note: natural substrates
   ids: MetaCyc RXN-20223; BRENDA BS320758
-  (EC 2.3.1); arylamine N-acetyltransferase (EC 2.3.1.5): acetyl-CoA + 5-aminosalicylic acid = CoA + 5-acetylamino-2-hydroxybenzoate
   note: natural substrates
   ids: MetaCyc RXN-19524; BRENDA BS320956
- 1-acylglycerol-3-phosphate O-acyltransferase (EC 2.3.1.51): arachidonoyl-CoA + 1-acyl-sn-glycerol 3-phosphate = CoA + 1-acyl-2-arachidonoyl-sn-glycerol 3-phosphate
   note: natural substrates, generic
   ids: MetaCyc RXN-20528; BRENDA BS321026
- bile acid-CoA:amino acid N-acyltransferase (EC 2.3.1.65): ursodeoxycholoyl-CoA + taurine = CoA + tauroursodeoxycholate
   note: natural substrates
   ids: MetaCyc RXN-21376; BRENDA BS321178
- carnitine O-octanoyltransferase (EC 2.3.1.137); carnitine O-acetyltransferase (EC 2.3.1.7): propionylcarnitine + CoASH = propionyl-CoA + L-(-)carnitine
   note: natural substrates
   ids: MetaCyc RXN-18367; SABIO-RK 10184; BRENDA BS321225,BS451965
- long-chain-alcohol O-fatty-acyltransferase (EC 2.3.1.75): eicosanoyl-CoA + dodecanol = dodecanyl eicosanoate + CoA
   note: natural substrates
   ids: MetaCyc RXN-9356; BRENDA BS321298
-  (EC 2.3.1); alcohol O-acetyltransferase (EC 2.3.1.84): isoamylalcohol + acetyl-CoA = isoamyl acetate + CoA
   note: natural substrates
   ids: MetaCyc RXN-19384; SABIO-RK 13429; BRENDA BS321402
- acyl-homoserine-lactone synthase (EC 2.3.1.184): S-adenosyl-L-methionine + 3-oxohexanoyl-[acyl-carrier protein] = 5'-methylthioadenosine + N-3-oxohexanoyl-L-homoserine-1,4-lactone + [acyl-carrier protein]
   note: Acyl-homoserine lactones (AHLs) are produced by a number of bacterial species and are used by them to regulate the expression of virulence genes in a process known as quorum-sensing.  Each bacterial cell has a basal level of AHL and, once the population density reaches a critical level, it triggers AHL-signaling which, in turn, initiates the expression of particular virulence genes.  N-(3-oxohexanoyl)-[acyl-carrier-protein] and hexanoyl-[acyl-carrier protein] are the best substrates.  The fatty-acyl substrate is derived from fatty-acid biosynthesis through acyl-[acyl-carrier-protein] rather than from fatty-acid degradation through acyl-CoA.  S-adenosyl-L-methionine cannot be replaced by methionine, S-adenosylhomocysteine, homoserine or homoserine lactone.; natural substrates, generic, protein
   ids: MetaCyc RXN-10022; BRENDA BS380747
- acyl-homoserine-lactone synthase (EC 2.3.1.184): S-adenosyl-L-methionine + 3-oxooctanoyl-[acyl-carrier protein] = 5'-methylthioadenosine + N-3-oxooctanoyl-L-homoserine-1,4-lactone + [acyl-carrier protein]
   note: Acyl-homoserine lactones (AHLs) are produced by a number of bacterial species and are used by them to regulate the expression of virulence genes in a process known as quorum-sensing.  Each bacterial cell has a basal level of AHL and, once the population density reaches a critical level, it triggers AHL-signaling which, in turn, initiates the expression of particular virulence genes.  N-(3-oxohexanoyl)-[acyl-carrier-protein] and hexanoyl-[acyl-carrier protein] are the best substrates.  The fatty-acyl substrate is derived from fatty-acid biosynthesis through acyl-[acyl-carrier-protein] rather than from fatty-acid degradation through acyl-CoA.  S-adenosyl-L-methionine cannot be replaced by methionine, S-adenosylhomocysteine, homoserine or homoserine lactone.; natural substrates, generic, protein
   ids: MetaCyc RXN-10020; BRENDA BS380748
- acyl-homoserine-lactone synthase (EC 2.3.1.184): S-adenosyl-L-methionine + butyryl-[acyl-carrier protein] = 5'-methylthioadenosine + N-butyryl-L-homoserine-1,4-lactone + [acyl-carrier protein]
   note: Acyl-homoserine lactones (AHLs) are produced by a number of bacterial species and are used by them to regulate the expression of virulence genes in a process known as quorum-sensing.  Each bacterial cell has a basal level of AHL and, once the population density reaches a critical level, it triggers AHL-signaling which, in turn, initiates the expression of particular virulence genes.  N-(3-oxohexanoyl)-[acyl-carrier-protein] and hexanoyl-[acyl-carrier protein] are the best substrates.  The fatty-acyl substrate is derived from fatty-acid biosynthesis through acyl-[acyl-carrier-protein] rather than from fatty-acid degradation through acyl-CoA.  S-adenosyl-L-methionine cannot be replaced by methionine, S-adenosylhomocysteine, homoserine or homoserine lactone.; natural substrates
   ids: KEGG R08939; MetaCyc RXN-10024; SABIO-RK 7009; BRENDA BS380749
- acyl-homoserine-lactone synthase (EC 2.3.1.184): S-adenosyl-L-methionine + octanoyl-[acyl-carrier protein] = 5'-methylthioadenosine + N-octanoyl-L-homoserine-1,4-lactone + [acyl-carrier protein]
   note: Acyl-homoserine lactones (AHLs) are produced by a number of bacterial species and are used by them to regulate the expression of virulence genes in a process known as quorum-sensing.  Each bacterial cell has a basal level of AHL and, once the population density reaches a critical level, it triggers AHL-signaling which, in turn, initiates the expression of particular virulence genes.  N-(3-oxohexanoyl)-[acyl-carrier-protein] and hexanoyl-[acyl-carrier protein] are the best substrates.  The fatty-acyl substrate is derived from fatty-acid biosynthesis through acyl-[acyl-carrier-protein] rather than from fatty-acid degradation through acyl-CoA.  S-adenosyl-L-methionine cannot be replaced by methionine, S-adenosylhomocysteine, homoserine or homoserine lactone.; natural substrates, generic, protein
   ids: MetaCyc RXN-10025; BRENDA BS380752
- arylamine N-acetyltransferase (EC 2.3.1.5): acetyl-CoA + 3-amino-4-hydroxybenzaldehyde = CoA + 3-acetylamino-4-hydroxybenzaldehyde
   note: natural substrates
   ids: MetaCyc RXN-13871; BRENDA BS386188
- arylamine N-acetyltransferase (EC 2.3.1.5): acetyl-CoA + 3-amino-4-hydroxybenzoic acid = CoA + 3-acetylamino-4-hydroxybenzoic acid
   note: natural substrates
   ids: MetaCyc RXN-13870; BRENDA BS386189
- N-acetylneuraminate 7-O(or 9-O)-acetyltransferase (EC 2.3.1.45): acetyl-CoA + 5-N-acetylneuraminic acid = CoA + 5-N-acetyl-7-O-acetyl-neuraminate
   note: This reaction can have either N-acetyl-7-O-acetylneuraminate or N-acetyl-9-O-acetylneuraminate as products.  Enzyme Commission Comments:  Both free and glycosidically bound N-acetyl- and N-glycolylneuraminates can act as O-acetyl acceptors. ; natural substrates
   ids: KEGG R01807; MetaCyc 2.3.1.45-RXN; BRENDA BS386192,BS407090
- amino-acid N-acetyltransferase (EC 2.3.1.1): acetyl-CoA + L-methionine = CoA + N-acetyl-L-methionine
   note: natural substrates
   ids: MetaCyc RXN0-6948; BRENDA BS399862
- omega-hydroxypalmitate O-feruloyl transferase (EC 2.3.1.188): sinapoyl-CoA + 16-hydroxypalmitic acid = CoA + (E)-16-(3-(4-hydroxy-3,5-dimethoxyphenyl)acryloyloxy)hexadecanoic acid
   note: natural substrates
   ids: MetaCyc RXN-13728; BRENDA BS406664